Text mining of the figure suggests these Homo sapiens genes: TLR1, TLR2, TLR3, TLR4, TLR5, TLR6, TLR7, TLR8, TLR9, TLR10, PDC, PNKD, SPINK5, IFNA1, C1QA, C1QB, CD4, IGHE, CD8A, CD8B, IL2, IL17A, IL10

Caption: Genetic, environmental and hormonal factors act on various elements of the innate and adaptive immune responses. Gene copy variants (for example, C4 and FCR) and SNPs influence the expression of many genes involved in the immune response as well as in the control of organ damage (for example, APOL1 and KLK). Environmental factors, including UV light, drugs and products of the microbiome, alter T and B cell responses and the functions of innate cells by stimulating TLRs. Hormones and genes defined by the X chromosome contribute to disease expression by altering the function of lymphocytes and of cells of the innate immune response. The involved factors lead eventually to loss of tolerance of B and T cells to autoantigens, which are present in abundance because of both increased rates of apoptosis and defects in mechanisms responsible for their clearance. The T cell response to antigen is aberrant in and late signaling events () and results in misbalanced levels of cytokines, including decreased IL-2 and increased IL-17 production. T cells, through distinct pathways, also acquire a greater ability to invade tissues and contribute to the inflammatory response. B cells, in response to cognate and non-cognate (cytokines) interactions with T cells, produce antibodies. Antibodies enter tissues directly or in the form of immune complexes (IC), which contribute to tissue inflammation. Cells of the innate immune response, under the influence of the involved pathogenic factors, produce cytokines (including IFN-α) or, through the direct interaction with lymphocytes, contribute significantly to the inflammatory organ-damaging response. The clinical heterogeneity of the disease is highly correlated with the multitude of the pathways that lead to organ injury. Although several pathways operate in each individual, the relative contribution of each pathway varies from person to person. Finally, local factors dictate which organ will be afflicted by the autoinflammatory response.
Paper: Autoimmunity and organ damage in systemic lupus erythematosus. George C. Tsokos. Nat Immunol. ;21(6):605-614. PMC8135909, F1
Pathway figure: Pathogenetic landscape of SLE
